Characterised fungal biosynthetic genes: arthripenoids (FunBGCs)

Organism: Arthrinium sp. NF2194

Genes, in cluster order
- atnI (AYO60882.1): terpene cyclase AtnI